Organism: Escherichia coli O6:K15:H31 (strain 536 / UPEC)

Sub-pathway: AMP from IMP
Step 1 of 2: Adenylosuccinate synthetase, gene purA (ECP_4422), UniProt Q0T9L6, EC 6.3.4.4
  IMP + L-aspartate + GTP = N(6)-(1,2-dicarboxyethyl)-AMP + GDP + phosphate + 2 H(+) [RHEA:15753]
  Cofactors: Mg(2+)
  Location: Cytoplasm
  Function: Plays an important role in the de novo pathway of purine nucleotide biosynthesis. Catalyzes the first committed step in the biosynthesis of AMP from IMP.
  Evidence for the pathway: by sequence model

Pathway: AMP biosynthesis via de novo pathway (purine metabolism) in Escherichia coli O6:K15:H31 (strain 536 / UPEC).
